RPL5P29 (Homo sapiens): relations recorded in Comparative Toxicogenomics Database

RPL5P29 is affected by 17beta-estradiol [PMID 20823114]; 5-azacytidine [PMID 20823114]; bucladesine [PMID 20823114]; medroxyprogesterone acetate [PMID 20823114].